Pathway figure: Effects of exercise on the signalling pathways associated with muscle growth and wasting in sarcopenia and cachexia
Paper: Skeletal muscle wasting in cachexia and sarcopenia: molecular pathophysiology and impact of exercise training. T Scott Bowen, et al. J Cachexia Sarcopenia Muscle. 2015 Sep;6(3):197-207. PMC4575550, F1
Possible Homo sapiens genes, matched automatically to the figure's text: IGF1, SMAD2, SMAD3, MTOR
Possible Mus musculus genes, matched automatically to the figure's text: Smad2, Smad3, Mtor

Caption: The effects of exercise on the signalling pathways associated with muscle growth and wasting in sarcopenia and cachexia. Muscle wasting is commonly induced by elevated inflammation and reactive oxygen species (ROS), which increase signalling of protein degradation via a number of key pathways—a key one mediated by the FoxO transcription factors, which activate the ubiquitin-proteasome system (UPS) and autophagy. In addition, sarcopenia and cachexia are also associated with lower levels of the insulin-like growth factor 1 (IGF-1), which impairs protein synthesis by suppressing the PI3K-Akt-mTOR pathway. This pathway can also be repressed by myostatin, which binds to its receptor activin A receptor type B (ActRIIB) to further stimulate atrogene transcription via SMAD2 or SMAD3. Exercise, however, stimulates a number of pathways that can increase protein synthesis whilst reducing degradation (as denoted by dashed lines), which attenuates muscle wasting and, in some circumstances, can lead to muscle growth. Exercise can exert potent anti-inflammatory and anti-oxidative effects and also reduce myostatin signalling, which collectively represses the transcription of atrogenes and consequent protein degradation. Simultaneously, exercise also increases IGF-1 levels to induce protein synthesis, with the subsequent activation of mTOR concomitantly suppressing FoxO signalling. An important exercise-induced transcription factor is PGC-1α, and also its isoform PGC-1α4, with the former down-regulating proteolysis and the latter increasing synthesis via the IGF-1 pathway.
